4-nitro-6-oxohepta-2,4-dienedioate = 2-oxo-3-(5-oxofuran-2-ylidene)propanoate + nitrite
Rhea reaction RHEA:34235

Left side:
- 4-nitro-6-oxohepta-2,4-dienedioate: CHEBI:66945; formula C7H3NO7, charge -2; SMILES O=C([O-])/C=C/C(=C\C(=O)C(=O)[O-])[N+](=O)[O-]
Right side:
- 2-oxo-3-(5-oxofuran-2-ylidene)propanoate: CHEBI:65081; formula C7H3O5, charge -1; SMILES O=C1C=C/C(=C/C(=O)C(=O)[O-])O1
- nitrite: CHEBI:16301; formula NO2, charge -1; SMILES O=N[O-]
Reaction SMILES (left to right): O=C([O-])/C=C/C(=C\C(=O)C(=O)[O-])[N+](=O)[O-]>>O=C1C=C/C(=C/C(=O)C(=O)[O-])O1.O=N[O-]
Status: approved, chemically balanced.
Cross-references: MetaCyc RXN-14254; KEGG R10111
Comment: This reaction is spontaneous. RHEA:34235 part of RHEA:34227.

Literature: PMID:20081004, PMID:21498645
